Reaction: alpha-Hydroxy fatty acid + H2O = H2O2 + Fatty acid
Not balanced or not checked.

The same reaction in each source database:
- KEGG: Fatty acid + Hydrogen peroxide <=> alpha-Hydroxy fatty acid + H2O

Names: fatty acid:hydroperoxide oxidoreductase (2-hydroxylating); fatty-acid peroxygenase
EC numbers: 1.11.2.4 (fatty-acid peroxygenase)
Source identifiers: KEGG R09740
MetaNetX MNXR113150
